Relations of Homo sapiens MRPL35 in Comparative Toxicogenomics Database, through Pathway Commons
Pathway Commons computed the links between genes from records about chemicals. Many just mean that two genes share a chemical or a treatment in the cited papers.

MRPL35 has its state changed by AQP7 [PMID 11972053, 32406909]; AQP9 [PMID 11972053, 19341753, 32406909]; AS3MT [PMID 28537708, 32406909]; CTSL [PMID 23968587, 32406909]; GSTO1 [PMID 16930657, 32406909]; PNP [PMID 12928150, 19248796, 32406909]; SLCO1B1 [PMID 16479312, 32406909].
MRPL35 is affected by 1-chloro-2,4-dinitrobenzene [PMID 17374397]; 2-methylcholine [PMID 21179406]; 4-(ethoxymethylene)-2-phenyloxazol-5-one [PMID 17374397]; Vitamin E [PMID 19244175]; arsenite(3-) [PMID 32406909]; atrazine [PMID 22378314]; bis(2-ethylhexyl) phthalate [PMID 31163220]; bisphenol A [PMID 29275510, 34947998]; cobalt dichloride [PMID 19376846]; copper(II) sulfate [PMID 19549813]; cyclosporin A [PMID 20106945, 25562108]; dicrotophos [PMID 28302478]; ethyl methanesulfonate [PMID 23649840]; eugenol [PMID 17374397]; formaldehyde [PMID 23649840]; isobutanol [PMID 29432896]; methyl methanesulfonate [PMID 23649840]; nickel sulfate [PMID 17374397]; paracetamol [PMID 25704631, 29067470]; sunitinib [PMID 31533062]; thapsigargin [PMID 22378314]; valproic acid [PMID 25979313].
MRPL35 is in a complex with G3BP1.